Relations of Homo sapiens RPL6P20 in Comparative Toxicogenomics Database, through Pathway Commons

RPL6P20 is affected by chloropicrin [PMID 26352163].